A glycan

## Properties
  Composition: (Gal)1 (GlcNAc)1 (Qui3N)1 (Ribf)1 (*)2

The glycan described above: (Gal)1 (GlcNAc)1 (Qui3N)1 (Ribf)1 (*)2
KEGG glycan G12192

## Cross-references
  CCSD
  :
  4193
  12299
  32139
  GlyTouCan:
  G15111QR
